# Disopyramide phosphate
KEGG compound C07740

## Properties
  Formula: C21H29N3O. H3PO4
  Exact mass: 437.208
  Mol weight: 437.4696

## Comment
  Same as: D00637

## Cross-references
  CAS: 22059-60-5
  PubChem: 9942
  ChEBI: 4658
  NIKKAJI: J289.957D
